Curated chemical-gene interactions, Comparative Toxicogenomics Database
Organism: Macaca fascicularis

Interactions in context:
- UGT2B33 protein results in increased glucuronidation of the compound (PMID 10579317)

Compound: Estriol (MeSH D004964)
